MNXR175862: RXN-10903.c

Reaction: glutathione (MNXM490899) + (2R)-3-hydroxy-1-(4-hydroxy-3-methoxyphenyl)-2-(2-methoxyphenoxy)propan-1-one (MNXM7910) = guaiacol (MNXM731226) + (2S)-2-(glutathion-S-yl)-3-hydroxy-1-(4-hydroxy-3-methoxyphenyl)propan-1-one (MNXM7890)
Mass and charge balanced.
Compounds:
- glutathione (MNXM490899; chebi:57925), C10H16N3O6S, charge -1, SMILES [NH3+][C@@H](CCC(=O)N[C@@H](CS)C(=O)NCC(=O)[O-])C(=O)[O-]
- (2R)-3-hydroxy-1-(4-hydroxy-3-methoxyphenyl)-2-(2-methoxyphenoxy)propan-1-one (MNXM7910; metacycM:CPD-11872), C17H18O6, charge 0, SMILES COC1=C(O)C=CC(C(=O)[C@@H](CO)OC2=C(OC)C=CC=C2)=C1
- guaiacol (MNXM731226; chebi:28591), C7H8O2, charge 0, SMILES COC1=CC=CC=C1O
- (2S)-2-(glutathion-S-yl)-3-hydroxy-1-(4-hydroxy-3-methoxyphenyl)propan-1-one (MNXM7890; metacycM:CPD-11866), C20H26N3O10S, charge -1, SMILES COC1=C(O)C=CC(C(=O)[C@H](CO)SC[C@H](NC(=O)CC[C@H]([NH3+])C(=O)[O-])C(=O)NCC(=O)[O-])=C1

The same reaction in each source database:
- ModelSEED rxn21207 (RXN-10903.c): GSH + (-)-(betaR)-MPHPV = Guaiacol + GS-HPV I
- ModelSEED rxn21208 (RXN-10903.e): GSH + (-)-(betaR)-MPHPV = Guaiacol + GS-HPV I
